Pathway figure: Identification of novel peptoid agonists of fibroblast growth factor receptor using microarray-based screening
Paper: Identification of novel peptoid agonists of fibroblast growth factor receptor using microarray-based screening. Junjie Fu, et al. Medchemcomm. 2016;7:1183-1189. PMC5053399, F1
Automatic matches of the figure's words to Homo sapiens gene names (unchecked): IGL, GRB2, GAB1
Automatic matches of the figure's words to Mus musculus gene names (unchecked): Igl, Igl-1, Grb2, Gab1

Caption: The extracellular domain of FGFRs consists of three ligand binding Ig domains (IgI-III). Binding of FGFs to the FGFRs results in receptor dimerization and autophosphorylation of the tyrosine kinase (TK) domains. Upon phosphorylation, the major FGFR effector FRS2 acts as a docking site for GRB2, which then activates extracellular signal-regulated kinase (ERK) and Akt via SOS and GAB1.
